# ADP-ribose pyrophosphate
KEGG compound C23216

Pathways
Nicotinate and nicotinamide metabolism (map00760)
